ZNF202 (Homo sapiens): relations recorded in Comparative Toxicogenomics Database
This database curates links between chemicals and genes. Its gene-to-gene pairs are inferred by rule, often only because both genes are linked to the same chemical, so the cited papers may not show a direct effect.

ZNF202 is affected by (S)-colchicine [PMID 24211769]; 17beta-estradiol [PMID 20106945]; CGP 52608 [PMID 28238834]; adenine [PMID 24211769]; benzo[a]pyrene [PMID 27901495]; cisplatin [PMID 24211769]; cyclosporin A [PMID 20106945, 25562108, 27989131]; diuron [PMID 35967413]; doxorubicin [PMID 29803840]; ethyl methanesulfonate [PMID 24211769]; etoposide [PMID 24211769]; formaldehyde [PMID 20655997]; herbicide [PMID 28711546]; iron dichloride [PMID 35984750]; leflunomide [PMID 28988120]; methyl methanesulfonate [PMID 24211769]; mitomycin C [PMID 24211769]; paracetamol [PMID 26690555]; sunitinib [PMID 31533062]; testosterone [PMID 33359661]; valproic acid [PMID 23179753, 25979313].
ZNF202 is in a complex with RORA.